Pathway: ubiquinone biosynthesis
Organism: Escherichia coli (strain K12 / DH10B)

Class: Cofactor biosynthesis

Member: 4-hydroxybenzoate octaprenyltransferase, gene ubiA (ECDH10B_4229), UniProt B1XC39, EC 2.5.1.39
  all-trans-octaprenyl diphosphate + 4-hydroxybenzoate = 4-hydroxy-3-(all-trans-octaprenyl)benzoate + diphosphate [RHEA:27782]
  Cofactors: Mg(2+)
  Location: Cell inner membrane; Multi-pass membrane protein
  Function: Catalyzes the prenylation of para-hydroxybenzoate (PHB) with an all-trans polyprenyl group. Mediates the second step in the final reaction sequence of ubiquinone-8 (UQ-8) biosynthesis, which is the condensation of the polyisoprenoid side chain with PHB, generating the first membrane-bound Q intermediate 3-octaprenyl-4-hydroxybenzoate.
  Evidence for the pathway: by sequence model
Member: Chorismate pyruvate-lyase, gene ubiC (ECDH10B_4228), UniProt B1XC38, EC 4.1.3.40
  chorismate = 4-hydroxybenzoate + pyruvate [RHEA:16505]
  Location: Cytoplasm
  Evidence for the pathway: by sequence model
Member: Ubiquinone/menaquinone biosynthesis C-methyltransferase UbiE, gene ubiE (ECDH10B_4024), UniProt B1XAJ7, EC 2.1.1.163, 2.1.1.201
  a 2-demethylmenaquinol + S-adenosyl-L-methionine = a menaquinol + S-adenosyl-L-homocysteine + H(+) [RHEA:42640]
  a 2-methoxy-6-(all-trans-polyprenyl)benzene-1,4-diol + S-adenosyl-L-methionine = a 5-methoxy-2-methyl-3-(all-trans-polyprenyl)benzene-1,4-diol + S-adenosyl-L-homocysteine + H(+) [RHEA:28286]
  Function: Methyltransferase required for the conversion of demethylmenaquinol (DMKH2) to menaquinol (MKH2) and the conversion of 2-polyprenyl-6-methoxy-1,4-benzoquinol (DDMQH2) to 2-polyprenyl-3-methyl-6-methoxy-1,4-benzoquinol (DMQH2).
  Evidence for the pathway: by sequence model
Member: Ubiquinone biosynthesis O-methyltransferase, gene ubiG (ECDH10B_2391), UniProt B1X8C6, EC 2.1.1.222, 2.1.1.64
  a 3-demethylubiquinol + S-adenosyl-L-methionine = a ubiquinol + S-adenosyl-L-homocysteine + H(+) [RHEA:44380]
  a 3-(all-trans-polyprenyl)benzene-1,2-diol + S-adenosyl-L-methionine = a 2-methoxy-6-(all-trans-polyprenyl)phenol + S-adenosyl-L-homocysteine + H(+) [RHEA:31411]
  Evidence for the pathway: by sequence model
Regulator: Probable protein kinase UbiB, gene ubiB (ECDH10B_4026), UniProt B1XAJ9, EC 2.7.-.-
  Location: Cell inner membrane; Multi-pass membrane protein
  Function: Is probably a protein kinase regulator of UbiI activity which is involved in aerobic coenzyme Q (ubiquinone) biosynthesis.
